An enzyme

Name of this enzyme: Deleted entry
EC 5.4.3.1
Class: Isomerases > Intramolecular transferases > Transferring amino groups

Comment:
- Deleted entry: ornithine 4,5-aminomutase. This reaction was due to a mixture of EC 5.1.1.12 (ornithine racemase) and EC 5.4.3.5 (D-ornithine 4,5-aminomutase)

History:
- EC 5.4.3.1 created 1972, deleted 1976
